Comprehensive schematic representation of the obtained results
The Regulation of Floral Colour Change in Pleroma raddianum (DC.) Gardner. Fernanda Mendes Rezende, et al. Molecules. 2020 Oct;25(20):4664. PMC7587386, F5

Comprehensive schematic representation of the obtained results. Flavonoid biosynthetic pathway showing heatmaps representing metabolites content (orange to green) and mRNA expression profile (blue to red) relative to the S1 stage. Dotted lines represent more than one enzymatic reaction. Quantified compounds are highlighted in green. Asterisks indicate statistically significant different values compare to the S1 stage. Abbreviations: PHENYLALANINE AMMONIUM LYASE (PAL), CINAMMATE 4-HYDROXYLASE (C4H), CHALCONE SYNTHASE (CHS), FLAVONOL SYNTHASE (FLS), ANTHOCYANIDIN SYNTHASE (ANS), O-METHYLTRANSFERASE (OMT), FLAVONOID GLYCOSYL TRANSFERASE (FGT) and ANTHOCYANIDIN ACYL TRANSFERASE (ACT) genes, S1—buds (day 0), S2—white flowers (day 1), S3—pink (day 2), S4—purple (day 3).
